# KLKB1
Organism: Homo sapiens

Complexes listed under this subunit:
1. KLKB1 x2, Q7Z3Y4 x2, S6C4R2 x2 [PDB; PDB:4ogy, PDB:4ogx]
2. Kallikrein complex: KLKB1 x2 [ComplexPortal; PMID 16199530, 14755292, 12524220, 874082]